RHEA:77319: N(omega)-methyl-L-arginine + pyruvate = 5-(3-methylguanidino)-2-oxopentanoate + L-alanine

Participants:
- N(omega)-methyl-L-arginine [(2S)-2-ammonio-5-{[iminio(methylamino)methyl]amino}pentanoate]: CHEBI:114953; formula C7H17N4O2, charge 1; SMILES CNC(=[NH2+])NCCC[C@H]([NH3+])C(=O)[O-]
- pyruvate: CHEBI:15361; formula C3H3O3, charge -1; SMILES CC(=O)C(=O)[O-]
- 5-(3-methylguanidino)-2-oxopentanoate: CHEBI:197314; formula C7H13N3O3, charge 0; SMILES CNC(=[NH2+])NCCCC(=O)C(=O)[O-]
- L-alanine [L-alanine zwitterion]: CHEBI:57972; formula C3H7NO2, charge 0; SMILES C[C@H]([NH3+])C(=O)[O-]
Reaction SMILES (left to right): CNC(=[NH2+])NCCC[C@H]([NH3+])C(=O)[O-].CC(=O)C(=O)[O-]>>CNC(=[NH2+])NCCCC(=O)C(=O)[O-].C[C@H]([NH3+])C(=O)[O-]
Status: approved, chemically balanced.
Gene Ontology function: GO:0047635 L-alanine:oxo-acid transaminase activity
Specific form of: a 2-oxocarboxylate + L-alanine = an L-alpha-amino acid + pyruvate (RHEA:19953)

Enzymes curated in Swiss-Prot (5 proteins, 5 organisms):
- Rattus norvegicus (Rat): Agxt2, Alanine--glyoxylate aminotransferase 2, mitochondrial (Q64565; experimental; PMID:2123486)
- Bos taurus (Bovine): AGXT2, Alanine--glyoxylate aminotransferase 2, mitochondrial (Q17QF0; by similarity)
- Homo sapiens (Human): AGXT2, Alanine--glyoxylate aminotransferase 2, mitochondrial (Q9BYV1; by similarity)
- Mus musculus (Mouse): Agxt2, Alanine--glyoxylate aminotransferase 2, mitochondrial (Q3UEG6; by similarity)
- Pongo abelii (Sumatran orangutan) (Pongo pygmaeus abelii): AGXT2, Alanine--glyoxylate aminotransferase 2, mitochondrial (Q5RFA3; by similarity)

Literature: PMID:2123486
